A drug

## Efficacy
Plasma volume expander

The drug described above: Polygeline (BAN)
KEGG drug D08400
Also called: Heamaccel (TN)

## Comment
Polymer of urea and polypeptides derivedfrom denatured gelatin.

## Cross-references
CAS: 66455-30-9
PubChem: 96025086
